Relations of Homo sapiens PIK3CB in Comparative Toxicogenomics Database, through Pathway Commons
Pathway Commons computed the links between genes from records about chemicals. Many just mean that two genes share a chemical or a treatment in the cited papers.

PIK3CB changes the state of AKT1 [PMID 1374684, 1381348, 1652056, 2466336, 2833705, 7543144 and 185 more].
PIK3CB has its expression controlled by NOG [PMID 27188386]; TGFB1.
PIK3CB has its state changed by AQP7 [PMID 11972053, 32406909]; AQP9 [PMID 11972053, 19341753, 32406909]; AS3MT [PMID 28537708, 32406909]; CTSL [PMID 23968587, 32406909]; GSTO1 [PMID 16930657, 32406909]; PNP [PMID 12928150, 19248796, 32406909]; SLCO1B1 [PMID 16479312, 32406909]; TGFB1.
PIK3CB is affected by (-)-epigallocatechin 3-gallate [PMID 22079256]; 2,2',4,4'-Tetrabromodiphenyl ether [PMID 31675489]; 2,3,7,8-tetrachlorodibenzodioxine [PMID 21632981]; 2,4-dibromophenyl 2,4,6-tribromophenyl ether [PMID 31675489]; 3,3',5,5'-tetrabromobisphenol A [PMID 31675489]; Arsenic Trioxide [PMID 34042274]; Copper [PMID 30911355]; LY294002 [PMID 35122754]; N(alpha)-methyl-L-tryptophan [PMID 31054353]; Resveratrol [PMID 17550345, 25667456]; Sinomenine [PMID 37436133]; T-2 toxin [PMID 34581912]; ZSTK-474 [PMID 21882832]; all-trans-retinoic acid [PMID 15498508, 16043647, 33167477]; alpha phellandrene [PMID 25075043]; aristolochic acid A [PMID 33212167, 35850572]; arsenite(3-) [PMID 32406909]; benzo[a]pyrene [PMID 20064835, 20106945, 21632981, 26314263]; benzo[a]pyrene diol epoxide I [PMID 19150397]; bisphenol A [PMID 31601247, 31675489]; cannabidiol [PMID 27918106, 27932991, 28025562, 30096889, 31801206, 32992648]; chelator [PMID 30911355]; cobalt dichloride [PMID 26314263]; copper(II) sulfate [PMID 19549813]; crocidolite asbestos [PMID 17331233].
PIK3CB is affected by cyclosporin A [PMID 25562108]; decabromodiphenyl ether [PMID 31675489]; dioscin [PMID 29990575]; dioxygen [PMID 32992648]; dorsomorphin [PMID 27188386]; doxorubicin [PMID 29803840]; entinostat [PMID 26272509, 27188386]; fulvestrant [PMID 31601247]; lead(0) [PMID 28903495]; metformin [PMID 32589349]; methylarsonous acid [PMID 22108045]; methylmercury(1+) [PMID 26314263]; morin [PMID 28689916]; ochratoxin A [PMID 26314263]; ozone [PMID 32992648]; pioglitazone [PMID 32589349]; potassium chromate [PMID 22079256]; tamibarotene [PMID 15498508]; tributylstannane [PMID 26314263]; valproic acid [PMID 23179753, 28001369]; wortmannin [PMID 11931710].
PIK3CB is in a complex with G3BP1; PIK3R1 [PMID 10372961, 10508235, 11114738, 13678960, 14681455, 15689573 and 7 more].